Automatic matches of the figure's words to Homo sapiens gene names (unchecked): GABPA, NFE2L2, NQO1, HMOX1, SOD1, SOD2, SOD3, ADCY1, ADCY2, ADCY3, ADCY4, ADCY5, ADCY6, ADCY7, ADCY8, ADCY9, ADCY10, IL6, IL18, BAX, NFKB1, BCL2, RELA, SYT1, GORASP1, WNK1

Caption: Schematic diagram of the mechanism by which LYC improves AAN. LYC attenuated AAI-induced renal injury by regulating the antioxidant pathway of the Nrf2 system and inhibiting the activation of NF-κB signaling pathway and the occurrence of apoptosis.
Paper: Lycopene attenuates the inflammation and apoptosis in aristolochic acid nephropathy by targeting the Nrf2 antioxidant system. Yu Wang, et al. Redox Biol. 2022 Nov;57:102494. PMC9530962, F16
Pathway figure: Lycopene attenuates the inflammation and apoptosis in aristolochic acid nephropathy by targeting the Nrf2 antioxidant system
